Systematic engineering of yeast metabolism for de novo biosynthesis of rubusoside
De novo biosynthesis of rubusoside and rebaudiosides in engineered yeasts. Yameng Xu, et al. Nat Commun. 2022;13:3040. PMC9160076, F1

a Illustration of the modularized platform for producing and exporting rubusoside. Module A (terpene synthesis module) incorporates modifications designed to divert carbon flux to diterpene metabolic and brought ent-kaurene biosynthesis. Engineering yeast into the efficient platform to produce rubusoside by introducing Module B (P450s module) and Module C (rubusoside synthesis module). Module D (UDP-glucose synthesis module) provides glycoside ligands for producing rubusoside. Module E (rubusoside exporter module) is a possible exportation system of rubusoside. ERG10 acetyl-CoA C-acetyltransferase, ERG13 hydroxymethylglutaryl-CoA synthase, HMG1 hydroxymethylglutaryl-CoA reductase, tHMG1 truncated hydroxymethylglutaryl-CoA reductase, ERG12 mevalonate kinase, ERG8 phosphomevalonate kinase, IDI1 isopentenyl diphosphate delta-isomerase, ERG20 bifunctional (2E,6E)-farnesyl diphosphate, BST1 farnesyltranstransferase, KS kaurene synthase, KO ent-kaurene oxidase, KAH kaurenoic acid 13α-hydroxylase, UGT74G1 UDP-glycosyltransferase 74G1, UGT85C2 UDP-glycosyltransferase 85C2. FPSF112A mutant farnesyl pyrophosphate synthase. Glc-6-P glucose-6-phosphate, Acetyl-CoA acetyl coenzyme A, IPP isopentenyl diphosphate, GPP Geranyl diphosphate, FPP farnesyl diphosphate, GGPP geranylgeranyl pyrophosphate, DMAPP dimethylallyl diphosphate, EKA ent-kaurenoic acid, 13-SMG (5ξ,8α,9ξ,10α,13α)-13-(β-D-Glucopyranosyloxy) kaur-16-en-18-säure, 19-SMG 1-O-[(5ξ,8α,9ξ,10α,13α)-13-Hydroxy-18-oxokaur-16-én-18-yl]-β-D-glucopyranose. All the heterologous genes were controlled by GAL promoters. b Increased ent-kaurene biosynthesis by eliminating the rate-limiting steps in MVA pathway (overexpressed tHMG1 and IDI1, SGN02) and avoiding competition for FPP with the monoterpene synthesis pathway (introduced FPSF112A, SGN03). All the heterologous genes were controlled by GAL promoters. c HPLC spectra of ent-kaurenoic acid (EKA), steviol, rubusoside, and their standards. RT retention time. d LC-MS analysis results of EKA, steviol, and rubusoside in negative ion mode. Source data are provided as a Source Data file. e The rubusoside titer difference in the intracellular and extracellular of the SGN06 strain. b, e Data are presented as mean values ± SD from three independent biological replicates (n = 3), the circles represent individual data points. Significance (p-value) was evaluated by two-sided t-test.
